MNXR196271: adenosyl-fluoride synthase

Reaction: fluoride + (S)-S-adenosyl-L-methionine = 5'-deoxy-5'-fluoroadenosine + L-methionine
Mass and charge balanced.
Compounds:
- fluoride (MNXM1092965; chebi:17051), F, charge -1, SMILES [F-]
- (S)-S-adenosyl-L-methionine (MNXM1363766; chebi:142094), C15H23N6O5S, charge 1, SMILES C[S@@+](CC[C@H]([NH3+])C(=O)[O-])C[C@H]1O[C@@H](N2C=NC3=C2N=CN=C3N)[C@H](O)[C@@H]1O
- 5'-deoxy-5'-fluoroadenosine (MNXM4379; chebi:12060), C10H12FN5O3, charge 0, SMILES NC1=NC=NC2=C1N=CN2[C@@H]1O[C@H](CF)[C@@H](O)[C@H]1O
- L-methionine (MNXM738804; chebi:57844), C5H11NO2S, charge 0, SMILES CSCC[C@H]([NH3+])C(=O)[O-]
EC numbers: 2.5.1.63 (adenosyl-fluoride synthase)

The same reaction in each source database:
- SABIO-RK 6766: F- + S-Adenosyl-L-methionine = L-Methionine + 5'-Fluoro-5'-deoxyadenosine
